Reaction: diphosphate + N-(4-hydroxybenzoyl)-L-glutamate + H(+) + AMP = 4-hydroxybenzoate + ATP + L-glutamate
Mass and charge balanced.
Compounds:
- diphosphate (MNXM11; chebi:33019), HO7P2, charge -3, SMILES [H]OP(=O)([O-])OP(=O)([O-])[O-]
- N-(4-hydroxybenzoyl)-L-glutamate (MNXM19543; metacycM:CPD-11847), C12H11NO6, charge -2, SMILES O=C([O-])CC[C@H](NC(=O)C1=CC=C(O)C=C1)C(=O)[O-]
- H(+) (MNXM1; mnx:PROTON), H, charge 1, SMILES [H+]
- AMP (MNXM728294; chebi:456215), C10H12N5O7P, charge -2, SMILES NC1=NC=NC2=C1N=CN2[C@@H]1O[C@H](COP(=O)([O-])[O-])[C@@H](O)[C@H]1O
- 4-hydroxybenzoate (MNXM164; chebi:17879), C7H5O3, charge -1, SMILES O=C([O-])C1=CC=C(O)C=C1
- ATP (MNXM3; chebi:30616), C10H12N5O13P3, charge -4, SMILES NC1=NC=NC2=C1N=CN2[C@@H]1O[C@H](COP(=O)([O-])OP(=O)([O-])OP(=O)([O-])[O-])[C@@H](O)[C@H]1O
- L-glutamate (MNXM741173; chebi:29985), C5H8NO4, charge -1, SMILES [NH3+][C@@H](CCC(=O)[O-])C(=O)[O-]

The same reaction in each source database:
- MetaCyc: 4-hydroxybenzoate + L-glutamate + ATP => H+ + N-(4-hydroxybenzoyl)-L-glutamate + AMP + diphosphate
- ModelSEED: ATP + L-Glutamate + 4-Hydroxybenzoate = PPi + AMP + 2 H+ + 4HBA-Glu

Names: RXN-10887.c
EC numbers: 6.3; 6.3.-.-
Source identifiers: MetaCyc RXN-10887, ModelSEED rxn21194
MetaNetX MNXR116569
